Organism: Plasmodium falciparum (isolate 3D7)

Sub-pathway: chorismate from D-erythrose 4-phosphate and phosphoenolpyruvate
Step 7 of 7: Chorismate synthase, gene CS, UniProt C6KT66, EC 1.5.1.38, 4.2.3.5
  5-O-(1-carboxyvinyl)-3-phosphoshikimate => chorismate + phosphate [RHEA:21020] PMID:11298276, PMID:31381947
  FMN + NADPH + 2 H(+) => FMNH2 + NADP(+) [RHEA:21624] PMID:31381947
  Location: Cytoplasm, cytosol
  Evidence for the pathway: by similarity

Pathway: chorismate biosynthesis (metabolic intermediate biosynthesis) in Plasmodium falciparum (isolate 3D7).
